# Gold sodium thiomalate (USP)
KEGG drug D00992
Also called: Sodium aurothiomalate (JP19); Myochrysine (TN)

[Properties]
  Formula: C4H3AuO4S. xNa. (2-x)H

[Efficacy]
  Antirheumatic

[Class]
  Anti-inflammatory
  DG01985  Disease modifying anti-rheumatic drug (DMARD)
  DG01912  Gold preparations

[Classification]
  Anatomical Therapeutic Chemical (ATC) classification > M MUSCULO-SKELETAL SYSTEM > M01 ANTIINFLAMMATORY AND ANTIRHEUMATIC PRODUCTS > M01C SPECIFIC ANTIRHEUMATIC AGENTS > M01CB Gold preparations > M01CB01 Sodium aurothiomalate
  Therapeutic category of drugs in Japan > 4  Agents affecting cellular function > 44  Allergic agents > 442  Stimulation therapy agents > 4420  Stimulation therapy agents
  Drug groups > Anti-inflammatory > DG01985  Disease modifying anti-rheumatic drug (DMARD) > DG01912  Gold preparations
  Drug classes > Antirheumatic agent > DG01985  Disease modifying anti-rheumatic drug (DMARD)
  Drugs listed in the Japanese Pharmacopoeia > Chemicals

[Comment]
  Therapeutic category: 4420
  ATC code: M01CB01

[Cross-references]
  CAS: 12244-57-4
  PubChem: 7848055
  ChEBI: 5516
  J-GLOBAL: J253.004J
